MNXR131457: 3alpha-hydroxysteroid 3-dehydrogenase (Si-specific)

Reaction: Unknown + NADP(+) = 5alpha-Pregnane-2,20-dione + NADPH
Not balanced or not checked.
Compounds:
- Unknown (MNXM1104963; sabiorkM:7)
- NADP(+) (MNXM5; chebi:58349), C21H25N7O17P3, charge -3, SMILES NC(=O)C1=CC=C[N+]([C@@H]2O[C@H](COP(=O)([O-])OP(=O)([O-])OC[C@H]3O[C@@H](N4C=NC5=C4N=CN=C5N)[C@H](OP(=O)([O-])[O-])[C@@H]3O)[C@@H](O)[C@H]2O)=C1
- 5alpha-Pregnane-2,20-dione (MNXM166588; sabiorkM:27927)
- NADPH (MNXM738702; chebi:57783), C21H26N7O17P3, charge -4, SMILES NC(=O)C1=CN([C@@H]2O[C@H](COP(=O)([O-])OP(=O)([O-])OC[C@H]3O[C@@H](N4C=NC5=C4N=CN=C5N)[C@H](OP(=O)([O-])[O-])[C@@H]3O)[C@@H](O)[C@H]2O)C=CC1
EC numbers: 1.1.1.50 (3alpha-hydroxysteroid 3-dehydrogenase (Si-specific))

The same reaction in each source database:
- SABIO-RK 12702: H+ + NADPH + 5alpha-Pregnane-2,20-dione = Unknown + NADP+
